A biochemical reaction

Equation:
S-Methyl-5-thio-D-ribulose 1-phosphate <=> Glycerone phosphate + (2-Methylthio)acetaldehyde

Compounds:
  Glycerone phosphate (C00111, C3H7O6P)
  S-Methyl-5-thio-D-ribulose 1-phosphate (C04582, C6H13O7PS)
  (2-Methylthio)acetaldehyde (C22279, C3H6OS)

Name of this reaction: S-methyl-5-thio-D-ribulose 1-phosphate acetaldehyde-lyase (glycerone-phosphate-forming)
KEGG reaction R12613

Enzymes:
  5-deoxyribulose 1-phosphate aldolase (EC 4.1.2.62)
